Drug group: Glaucine
KEGG drug group DG02011

## Members
  D08014  Glaucine
  D08019  Glaucine hydrobromide
